# (GlcNAc)6 (Man)3 (Asn)1
KEGG glycan G10684

Properties
- Mass: 1705.6 (Asn)
- Composition: (GlcNAc)6 (Man)3 (Asn)1

Cross-references
- CCSD
- :
- 1689
- 1690
- 1691
- 1692
- 5079
- 5132
- 6676
- 7692
- 7693
- 7694
- 7695
- 7697
- 7698
- 7772
- 9352
- 10697
- 11719
- 12773
- 12797
- 16825
- 25182
- 33049
- GlyTouCan:
- G93500PH
- JCGGDB:
- JCGG-STR009699
